4-iodo-tamoxifen
Rattus norvegicus, Comparative Toxicogenomics Database, MeSH C066463

4-iodo-tamoxifen results in decreased expression of mRNA:
- Gsta1 (PMID 9744569)
